Candidate Homo sapiens genes, from OCR of the figure and alias matching: CD28, ITCH, CASP3, DGKA, JUN, SIRT1, IK, TLE4, IFNG, LAT, ZAP70
Candidate Mus musculus genes, from OCR of the figure and alias matching: Cd28, Itch, Casp3, Dgka, Cm, Jun, Sirt1, Ik, Tle4, Ifng, Lat, Zap70

Caption: NFAT proteins activate an anergy-inducing program of gene expression. In response to tolerizing stimuli, preferential activation of Ca2+-Calmodulin (Cm)-Calcineurin (Cn) signaling pathway leads to the expression of an NFAT-dependent program of gene expression. NFAT containing complexes, including NFAT1 homodimers, and other transcription factors, especially Egr proteins, will induce the expression of a series of proteins that will inhibit T cell activation at different levels. The ubiquitin ligases GRAIL, Itch and Cbl-b, caspase 3 and DGKα, will block TCR and CD28 signaling through targeted degradation or inactivation of multiple proteins that form part of the TCR signalosome. Sirt1 will directly deacetylate and inactivate Jun. Binding of transcriptional repressors, such as Ikaros (IK) or Tle4, to the Il2 and Ifng loci recruit chromatin remodeling proteins that together with DNA methyl transferases (DMT) will induce epigenetic modifications that will turn those genes into transcriptionally silenced loci.
Paper: Induction and stability of the anergic phenotype in T cells. Rut Valdor, et al. Semin Immunol. ;25(4):313-320. PMC3927995, F2
Pathway figure: NFAT proteins activate an anergy-inducing program of gene expression
